MNXR198862: Nucleobase transport, fluorouracil (extracellular)

Reaction: 5-Fluorouracil (MNXM1368743) [side 1] = 5-Fluorouracil (MNXM1368743) [side 2]
Mass and charge balanced. Transport between compartments.

The same reaction in each source database:
- BiGG 5FLURAt (Nucleobase transport, fluorouracil (extracellular)): 5-Fluorouracil [cytosol] = 5-Fluorouracil [extracellular]
- BiGG EX_5flura_e (Fluorouracil exchange): 5-Fluorouracil [model boundary] = 5-Fluorouracil [extracellular]
